A human signalling or metabolic network element (an asterisk marks a variant)

[Definition]
RFWD3 -| RPA,RAD51 == BCDX2+HELQ

[Steps]
(1) RFWD3 inhibits RPA,RAD51 ((RPA1+RPA2+RPA3+RPA4), RAD51).
(2) RPA,RAD51 forms a complex with BCDX2+HELQ ((RAD51B+RAD51C+RAD51D+XRCC2)+HELQ).

[Genes]
- RFWD3; ring finger and WD repeat domain 3 (GeneID 55159)
- RPA1; replication protein A1 (GeneID 6117)
- RPA2; replication protein A2 (GeneID 6118)
- RPA3; replication protein A3 (GeneID 6119)
- RPA4; replication protein A4 (GeneID 29935)
- RAD51; RAD51 recombinase (GeneID 5888)
- RAD51B; RAD51 paralog B (GeneID 5890)
- RAD51C; RAD51 paralog C (GeneID 5889)
- RAD51D; RAD51 paralog D (GeneID 5892)
- XRCC2; X-ray repair cross complementing 2 (GeneID 7516)
- HELQ; helicase, POLQ like (GeneID 113510)

Name of this network: RAD51 -dsDNA destabilization
KEGG network element N01539, Homo sapiens
Type: Reference

[Network maps]
- Interstrand crosslink repair (nt06508)

[Pathways]
- Fanconi anemia pathway (hsa03460)
- Homologous recombination (hsa03440)

[References]
- Inano S et al. RFWD3-Mediated Ubiquitination Promotes Timely Removal of Both RPA and RAD51 from DNA Damage Sites to Facilitate Homologous Recombination. Mol Cell 66:622-634.e8 (2017) PMID:28575658
- Saredi G and Rouse J. Ways to unwind with HROB, a new player in homologous recombination. Genes Dev 33:1293-1294 (2019) PMID:31575675
